MNXR179275: 1.2.3.14-RXN

Reaction: 2-cis-(+)-abscisic aldehyde (MNXM1998) + O2 (MNXM735438) = 2-cis-(+)-abscisate (MNXM725931) + H2O2 (MNXM732620)
Not balanced or not checked.
Compounds:
- 2-cis-(+)-abscisic aldehyde (MNXM1998; chebi:31157), C15H20O3, charge 0, SMILES CC1=CC(=O)CC(C)(C)[C@@]1(O)/C=C/C(C)=C\C=O
- O2 (MNXM735438; chebi:15379), O2, charge 0, SMILES O=O
- 2-cis-(+)-abscisate (MNXM725931; chebi:37569), C15H19O4, charge -1, SMILES CC1=CC(=O)CC(C)(C)[C@@]1(O)/C=C/C(C)=C\C(=O)[O-]
- H2O2 (MNXM732620; chebi:16240), H2O2, charge 0, SMILES [H]OO[H]
EC numbers: 1.2.3.14 (abscisic-aldehyde oxidase)

The same reaction in each source database:
- ModelSEED rxn30564 (1.2.3.14-RXN; reac_21): O2 + Abscisic aldehyde = H2O2 + (-)-ABA
